MNXR163146: TYRL 2

Reaction: Oxidized electron acceptor + 2-iminoacetate + 4-methylphenol + 5'-deoxyadenosine + L-methionine = Reduced electron acceptor + S-adenosyl-L-methionine + L-tyrosine
Not balanced or not checked.

The same reaction in each source database:
- BiGG TYRL_2 (TYRL 2): 5'-Deoxyadenosine + L-Methionine + 2-iminoacetate + 4-methylphenol + Oxidized electron acceptor = S-Adenosyl-L-methionine + H+ + L-Tyrosine + Reduced electron acceptor
